A biochemical reaction

Equation
L-Fuconate <=> 2-Dehydro-3-deoxy-L-fuconate + H2O

Compounds
H2O (C00001, H2O)
L-Fuconate (C01720, C6H12O6)
2-Dehydro-3-deoxy-L-fuconate (C03827, C6H10O5)

Substrate-product pairs
L-Fuconate / 2-Dehydro-3-deoxy-L-fuconate (RC00543)

Pathways
Fructose and mannose metabolism (map00051)
Metabolic pathways (map01100)
Microbial metabolism in diverse environments (map01120)

Name of this reaction: L-fuconate hydro-lyase
KEGG reaction R03688

Enzymes
L-fuconate dehydratase (EC 4.2.1.68)

Orthologs
L-fuconate dehydratase (fucD, K18334): human ENOSF1

Cross-references
RHEA: 22775
